Source: MetaCyc pathway diagram

Processes:
1. SAM + (R)-noradrenaline => H+ + SAH + (R)-adrenaline
   catalysed by: phenylethanolamine N-methyltransferase (inhibited by Fe2+, Mg2+, Cu2+)
2. H2O + (R)-adrenaline + O2 => hydrogen peroxide + 3,4-dihydroxyphenylglycolaldehyde + methylamine
   catalysed by: MAO-A
3. O2 + H2O + (R)-noradrenaline => ammonium + 3,4-dihydroxyphenylglycolaldehyde + hydrogen peroxide
   catalysed by: MAO-A
4. NADH + 3,4-dihydroxyphenylglycolaldehyde + H+ => 3,4-dihydroxyphenylglycol + NAD+
   catalysed by: alcohol dehydrogenase 4
5. SAM + 3,4-dihydroxyphenylglycol => 3-methoxy-4-hydroxyphenylglycol + SAH + H+
6. 3-methoxy-4-hydroxyphenylglycol + NAD+ => H+ + NADH + 3-methoxy-4-hydroxyphenylglycolaldehyde
   catalysed by: alcohol dehydrogenase 2
7. (R)-adrenaline + SAM => H+ + SAH + metanephrine
   catalysed by: catechol O-methyltransferase [cytoplasm]; catechol O-methyltransferase, membrane-bound form [membrane]
8. O2 + H2O + metanephrine => hydrogen peroxide + methylamine + 3-methoxy-4-hydroxyphenylglycolaldehyde
   catalysed by: MAO-A
9. (R)-noradrenaline + SAM => SAH + H+ + normetanephrine
   catalysed by: catechol O-methyltransferase, membrane-bound form [membrane]
10. normetanephrine + O2 + H2O => hydrogen peroxide + ammonium + 3-methoxy-4-hydroxyphenylglycolaldehyde
   catalysed by: MAO-A
11. H2O + NAD+ + 3-methoxy-4-hydroxyphenylglycolaldehyde => vanillyl mandelate + 2 H+ + NADH
   catalysed by: fatty aldehyde dehydrogenase [peroxisomal membrane]
12. 3,4-dihydroxyphenylglycolaldehyde + NAD+ + H2O => 2 H+ + 3,4-dihydroxymandelate + NADH
   catalysed by: fatty aldehyde dehydrogenase [peroxisomal membrane]; ALDHI
13. 3,4-dihydroxymandelate + SAM => vanillyl mandelate + H+ + SAH

Pathway name: noradrenaline and adrenaline degradation

Identifier: PWY-6342
